Characterised fungal biosynthetic genes: berkeleylactones (FunBGCs)

Organism: Penicillium turbatum NRRL 5630

Genes, in cluster order
- beklA (WBY61502.1): polyketide synthase BeklA

References: PMID 36524608